NDUFAF2: pathway-derived functional interactions
Reactome functional interaction network. Organism: Homo sapiens.

NDUFAF2 is functionally linked, without direction, to [same complex, shared input] ACAD9, COA1, ECSIT, MT-ND1, MT-ND2, MT-ND3, MT-ND4, MT-ND5, MT-ND6, NDUFA1, NDUFA10, NDUFA11, NDUFA12, NDUFA13, NDUFA2, NDUFA3, NDUFA5, NDUFA6, NDUFA7, NDUFA8, NDUFA9, NDUFAB1, NDUFAF1, NDUFAF3, NDUFAF4, NDUFAF5, NDUFAF6, NDUFAF7, NDUFB1, NDUFB10, NDUFB11, NDUFB2, NDUFB3, NDUFB4, NDUFB5, NDUFB6, NDUFB7, NDUFB8, NDUFB9, NDUFC1, NDUFC2, NDUFS1, NDUFS2, NDUFS3, NDUFS4, NDUFS5, NDUFS6, NDUFS7, NDUFS8, NDUFV1, NDUFV2, NDUFV3, TIMMDC1, TMEM126B, TMEM186.